Pathway figure: Topical treatment strategies to manipulate human skin pigmentation
Paper: Topical treatment strategies to manipulate human skin pigmentation. Inbal Rachmin, et al. Adv Drug Deliv Rev. ;153:65-71. PMC7442613, F1
Possible Homo sapiens genes, matched automatically to the figure's text: MC1R, MITF, POMC, DCT, TYRP1
Possible Mus musculus genes, matched automatically to the figure's text: Mc1r, Mitf, Dct, Tyrp1

Caption: Exposure to UV radiation induces DNA damage, which activates p53 in keratinocytes. This leads to upregulation of the POMC gene and cleavage of POMC to α-MSH. α-MSH binds MC1R on adjacent melanocytes, leading to an increase of cAMP and activation of PKA. PKA phosphorylates CREB, which binds to the MITF promoter resulting in MITF expression, melanin production, and ultimately transfer of melanosomes containing melanin to neighboring keratinocytes. The figure was modified from Nguyen et al., Pigment Cell Melanoma Res (2019)[].
